Possible Homo sapiens genes, matched automatically to the figure's text: PCBP1, PCBP2, NCOA4, TF, MCOLN1, CD44, BMP6, FES, SMAD1, SMAD5, HAMP

Caption: Iron signaling. Iron(II) is taken up into the cell via transporters and iron(III) by means of CD44/hyaluronan- and TfR1/Tf-mediated endocytosis. Specific chaperones (PCBP1 and PCBP2) bind to cytosolic iron and contribute to the trafficking of iron to specific organelles. In lysosomes, iron promotes Fenton-type chemistry, producing ROS, lipid peroxidation, and triggering ferroptosis. Mitoferrin transfers cytosolic iron to the mitochondrial matrix. In mitochondria, iron is used for the formation of iron–sulfur clusters in the ETC. In the nucleus, iron is the catalyst of α-KG-dependent demethylases, controlling the epigenetic landscape and transcriptional programs. Under iron-deficient conditions/hypoxia, HIF-1α and HIF-1β are stable, form a heterodimer, bind to HRE, and function as a TF. In the presence of iron and under normoxia, HIF-1α is hydroxylated by PHD1–3 and FIH1, leading to proteasomal degradation of HIF-1α. Iron is stored via intracellular protein complex ferritin. The cargo receptor NCOA4 mediates autophagic ferritin degradation, which contributes to the control of levels of available iron within the cell. Iron regulates the binding of IRP1 and IRP2 to IRE in UTRs. IRP1 can incorporate an iron–sulfur cluster, leading to an inactive form that cannot bind to IREs. In the presence of high iron, the IRE/IRP regulatory system promotes increase of ferritin and ferroportin and decrease of TfR1. Iron trafficking to the ER requires ERMES, directly linking the ER with the mitochondria for iron exchange. Iron is exported outside the cell via ferroportin, a mechanism that can be blocked by the hormone hepcidin. The BMP/SMAD pathway regulates hepcidin expression in an iron-dependent manner. Lipocalin-2 binds to siderophore 2,5-DHBA, reducing free iron levels. Prominin2 can promote the formation of ferritin-containing MVBs and exosomes, which can export cellular iron. See Abbreviations. Figure generated with BioRender.com
Paper: Metal Ion Signaling in Biomedicine. Raphaël Rodriguez, et al. Chem Rev. 2025 Jan 22;125(2). PMC11758815, F8
Pathway figure: Iron signaling
